Pathway: glycerol degradation via glycerol kinase pathway
Organism: Borreliella afzelii (strain PKo) (Borrelia afzelii)

Class: Polyol metabolism

Sub-pathway: sn-glycerol 3-phosphate from glycerol
Step 1 of 1: Glycerol kinase, gene glpK (BAPKO_0250), UniProt Q0SNS0, EC 2.7.1.30
  glycerol + ATP = sn-glycerol 3-phosphate + ADP + H(+) [RHEA:21644]
  Regulation: Inhibited by fructose 1,6-bisphosphate (FBP).
  Function: Key enzyme in the regulation of glycerol uptake and metabolism. Catalyzes the phosphorylation of glycerol to yield sn-glycerol 3-phosphate.
  Evidence for the pathway: by sequence model
